Ortholog: histidinol dehydrogenase
KEGG ortholog K00013
Symbol: hisD
EC: 1.1.1.23

[Reactions catalysed]
L-Histidinol + 2 NAD+ + H2O <=> L-Histidine + 2 NADH + 2 H+ (R01158)
L-Histidinal + H2O + NAD+ <=> L-Histidine + NADH + H+ (R01163)
L-Histidinol + NAD+ <=> L-Histidinal + NADH + H+ (R03012)

[Pathways]
Histidine metabolism (map00340)
Metabolic pathways (map01100)
Biosynthesis of secondary metabolites (map01110)
Biosynthesis of amino acids (map01230)

[Modules]
Histidine biosynthesis, PRPP => histidine (M00026)

[Functional classification]
Enzymes > 1. Oxidoreductases > 1.1  Acting on the CH-OH group of donors > 1.1.1  With NAD+ or NADP+ as acceptor > 1.1.1.23  histidinol dehydrogenase

[Genes in model organisms]
Arabidopsis thaliana (thale cress): HDH
Escherichia coli K-12 MG1655: hisD
Bacillus subtilis subsp. subtilis 168: hisD
Oryza sativa japonica (Japanese rice): HDH
Mycobacterium tuberculosis H37Rv: hisD
Pseudomonas aeruginosa PAO1: hisD
Synechocystis sp. PCC 6803: hisD

[Cross-references]
COG: COG0141
GO: 0004399

[References]
Nunes JE et al. Molecular, kinetic, thermodynamic, and structural analyses of Mycobacterium tuberculosis hisD-encoded metal-dependent dimeric histidinol dehydrogenase (EC 1.1.1.23). Arch Biochem Biophys 512:143-53 (2011) doi:10.1016/j.abb.2011.05.018
